# wrapper
Organism: Drosophila melanogaster

Ligands in cell-cell communication lists:
1. wrapper: listed by FlyPhoneDB2; other; high rank; annotation